C4A: pathway-derived functional interactions
Reactome functional interaction network. Organism: Homo sapiens.

C4A acts on [catalysis, same complex, shared input] C3.
C4A acts on [catalysis] C5.
C4A acts on and is acted on by [activation, catalysis, same complex, shared input] FAM20C.
C4A is acted on by [activation] FAM20A.
C4A is acted on by [catalysis] C1QA, C1QB, C1QC, C1R, C1S, COLEC10, COLEC11, FCN1, FCN2, FCN3, IGHG1, IGHG2, IGHG3, IGHG4, IGHV, IGHV1-2, IGHV1-46, IGHV1-69, IGHV2-5, IGHV2-70, IGHV3-11, IGHV3-13, IGHV3-23, IGHV3-30, IGHV3-33, IGHV3-48, IGHV3-53, IGHV3-7, IGHV3-9, IGHV4-34, IGHV4-39, IGHV4-59, IGHV7-81, IGKC, IGKV1-12, IGKV1-16, IGKV1-17, IGKV1-33, IGKV1-39, IGKV1-5, IGKV1D-12, IGKV1D-16, IGKV2-29, IGKV2-30, IGKV2D-28, IGKV2D-30, IGKV2D-40, IGKV3-11, IGKV3-15, IGKV3-20, IGKV3D-20, IGKV4-1, IGKV5-2, IGLC1, IGLC2, IGLC3, IGLC6, IGLC7, IGLV, IGLV1-40, IGLV1-44, IGLV1-47, IGLV1-51, IGLV2-11, IGLV2-14, IGLV2-23, IGLV2-8, IGLV3-1, IGLV3-19, IGLV3-21, IGLV3-25, IGLV3-27, IGLV6-57, IGLV7-43, MASP1, MASP2, MBL2, V1-11, V1-13, V1-16, V1-20, V1-3, V1-5, V1-7, V1-9, V2-11, V2-15, V2-17, V2-19, V2-8, V3-2, V3-3, V3-4, V4-1, V4-2, V4-6, V5-1, V5-4, V5-6.
C4A is acted on by [expression control] NFIC, USF1.
C4A is functionally linked, without direction, to [same complex, shared input] C2, C4BPA, C4BPB, CD46, CD55, CFI, CR1.